Organism: Homo sapiens
Source: Surfaceome, functional category of intercellular communication
Parent category: transporter

Members (4):
SLC36A1, SLC36A2, SLC36A3, SLC36A4

Category: slc36